Myosin II and Arp2/3 cross-talk governs intracellular hydraulic pressure and lamellipodia formation
Myosin II and Arp2/3 cross-talk governs intracellular hydraulic pressure and lamellipodia formation. Shivani Patel, et al. Mol Biol Cell. 2021 Apr 1;32(7):579-589. PMC8101460, F8

RhoA signaling can govern lamellipodia formation by acting both upstream of and downstream from Rac1. The switch between lamellipodia-dependent and -independent protrusions is governed by at least two cross-talk pathways connecting RhoA activation to the inhibition of Rac1 signaling. RhoA activity can act upstream of Rac1 to prevent the activation of Rac1 and the formation of lamellipodia. This inhibitory cross-talk may activate or inhibit a Rac1 GAP or GEF, respectively, as demonstrated for the RhoA-Rac1 cross-talk governing the amoeboid–mesenchymal transition (). The second pathway prevents Rac1-mediated lamellipodia formation through reciprocal cross-talk between Arp2/3 and NMII. Both pathways lead to the generation of intracellular hydraulic pressure and the formation of lamellipodia-independent protrusions downstream from RhoA activity.
